aurachin B (cpd31411) in ModelSEED biochemistry

formula C25H32NO2, charge -1, mass 379.541; SMILES CC(C)=CCC/C(C)=C/CC/C(C)=C/Cc1c([O-])c(C)[n+]([O-])c2ccccc12; InChIKey ZNSLRZHNFFXDSE-YEFHWUCQSA-M

Synonyms: 2-methyl-1-oxo-4-[(2E,6E)-3,7,11-trimethyldodeca-2,6,10-trien-1-yl]-1lambda(5)-quinolin-3-olate

MetaCyc CPD-15910; ChEBI 90784

Formed in:
- NADH + 4-hydroxy-2-methyl-3-oxo-4-farnesyl-3,4-dihydroquinoline-1-oxide => H2O + NAD + aurachin B (rxn42270, EC 1.1.1.394)
- 3,4-dihydroxy-2-methyl-4-farnesyl-3H-quinolin-1-ium-1-olate => H2O + H+ + aurachin B (rxn46554)
Consumed in:
- O2 + H+ + NADH-P-OR-NOP + aurachin B <=> H2O + NAD-P-OR-NOP + aurachin B epoxide (rxn47096)